ModelSEED biochemistry: reactions without an EC number (Primary Database) (part 90 of 108)

21104 reactions.

S-Adenosyl-L-methionine + a uridine in 12S rRNA <=> S-Adenosyl-homocysteine + H+ + a 5-methyluridine in 12S rRNA
  69859, rxn56801; Rhea 69859, 69860, 69861, 69862; not balanced as written (CPDFORMERROR)
S-Adenosyl-L-methionine + a uridine in mRNA <=> S-Adenosyl-homocysteine + H+ + a 5-methyluridine in mRNA
  69863, rxn56802; Rhea 69863, 69864, 69865, 69866; not balanced as written (CPDFORMERROR)
S-Adenosyl-L-methionine + a uridine in RNA <=> S-Adenosyl-homocysteine + H+ + a 5-methyluridine in RNA
  69867, rxn56803; Rhea 69867, 69868, 69869, 69870; not balanced as written (CPDFORMERROR)
O2 + cholestanol + reduced [NADPH--hemoprotein reductase] <=> H2O + H+ + (22S)-22-hydroxycholestanol + oxidized [NADPH--hemoprotein reductase]
  69871, rxn56804; Rhea 69871, 69872, 69873, 69874; not balanced as written (CPDFORMERROR)
O2 + 6-Deoxocastasterone + reduced [NADPH--hemoprotein reductase] <=> H2O + H+ + 6alpha-Hydroxy-castasterone + oxidized [NADPH--hemoprotein reductase]
  69875, rxn56805; Rhea 69875, 69876, 69877, 69878; not balanced as written (CPDFORMERROR)
O2 + 6alpha-Hydroxy-castasterone + reduced [NADPH--hemoprotein reductase] <=> 2 H2O + H+ + Castasterone + oxidized [NADPH--hemoprotein reductase]
  69879, rxn56806; Rhea 69879, 69880, 69881, 69882; not balanced as written (CPDFORMERROR)
O2 + Castasterone + reduced [NADPH--hemoprotein reductase] <=> H2O + H+ + Brassinolide + oxidized [NADPH--hemoprotein reductase]
  69923, rxn56814; Rhea 69923, 69924, 69925, 69926; not balanced as written (CPDFORMERROR)
O2 + 6-Deoxotyphasterol + reduced [NADPH--hemoprotein reductase] <=> H2O + H+ + 6-hydroxytyphasterol + oxidized [NADPH--hemoprotein reductase]
  69939, rxn56818; Rhea 69939, 69940, 69941, 69942; not balanced as written (CPDFORMERROR)
O2 + 6-hydroxytyphasterol + reduced [NADPH--hemoprotein reductase] <=> 2 H2O + H+ + Typhasterol + oxidized [NADPH--hemoprotein reductase]
  69943, rxn56819; Rhea 69943, 69944, 69945, 69946; not balanced as written (CPDFORMERROR)
O2 + 3-Dehydro-6-deoxoteasterone + reduced [NADPH--hemoprotein reductase] <=> H2O + H+ + 3-dehydro-6-hydroxyteasterone + oxidized [NADPH--hemoprotein reductase]
  69947, rxn56820; Rhea 69947, 69948, 69949, 69950; not balanced as written (CPDFORMERROR)
O2 + 3-dehydro-6-hydroxyteasterone + reduced [NADPH--hemoprotein reductase] <=> 2 H2O + H+ + 3-Dehydroteasterone + oxidized [NADPH--hemoprotein reductase]
  69951, rxn56821; Rhea 69951, 69952, 69953, 69954; not balanced as written (CPDFORMERROR)
O2 + 6-Deoxoteasterone + reduced [NADPH--hemoprotein reductase] <=> H2O + H+ + 6-hydroxyteasterone + oxidized [NADPH--hemoprotein reductase]
  69959, rxn56823; Rhea 69959, 69960, 69961, 69962; not balanced as written (CPDFORMERROR)
O2 + 6-hydroxytyphasterol + reduced [NADPH--hemoprotein reductase] <=> 2 H2O + H+ + Teasterone + oxidized [NADPH--hemoprotein reductase]
  69963, rxn56824; Rhea 69963, 69964, 69965, 69966; not balanced as written (CPDFORMERROR)
O2 + 22alpha-Hydroxy-campesterol + reduced [NADPH--hemoprotein reductase] <=> 2 H2O + H+ + 22alpha-Hydroxy-campest-4-en-3-one + oxidized [NADPH--hemoprotein reductase]
  69971, rxn56826; Rhea 69971, 69972, 69973, 69974; not balanced as written (CPDFORMERROR)
O2 + 6-Deoxocathasterone + reduced [NADPH--hemoprotein reductase] <=> 2 H2O + H+ + 22alpha-Hydroxy-5alpha-campestan-3-one + oxidized [NADPH--hemoprotein reductase]
  69975, rxn56827; Rhea 69975, 69976, 69977, 69978; not balanced as written (CPDFORMERROR)
O2 + (22R,23R)-22,23-Dihydroxycampesterol + reduced [NADPH--hemoprotein reductase] <=> 2 H2O + H+ + (22R,23R)-22,23-Dihydroxy-campest-4-en-3-one + oxidized [NADPH--hemoprotein reductase]
  69979, rxn56828; Rhea 69979, 69980, 69981, 69982; not balanced as written (CPDFORMERROR)
O2 + 6-Deoxoteasterone + reduced [NADPH--hemoprotein reductase] <=> 2 H2O + H+ + 3-Dehydro-6-deoxoteasterone + oxidized [NADPH--hemoprotein reductase]
  69983, rxn56829; Rhea 69983, 69984, 69985, 69986; not balanced as written (CPDFORMERROR)
NADP + 3-Dehydro-6-deoxoteasterone <=> NADPH + H+ + (22R,23R)-22,23-Dihydroxy-campest-4-en-3-one
  69991, rxn56830; MetaCyc RXN-11534; Rhea 69991, 69992, 69993, 69994
O2 + 6-Oxocampestanol + reduced [NADPH--hemoprotein reductase] <=> H2O + H+ + Cathasterone + oxidized [NADPH--hemoprotein reductase]
  70003, rxn56831; Rhea 70003, 70004, 70005, 70006; not balanced as written (CPDFORMERROR)
PPi + 2-aminobenzoyl-AMP => ATP + H+ + Anthranilate
  70007, rxn56832; MetaCyc RXN-23389; Rhea 70007, 70008, 70009, 70010
CoA + 2-aminobenzoyl-AMP <=> AMP + H+ + Anthranilyl-CoA
  70011, rxn56833; Rhea 70011, 70012, 70013, 70014
O2 + Teasterone + reduced [NADPH--hemoprotein reductase] <=> H2O + H+ + 7-oxateasterone + oxidized [NADPH--hemoprotein reductase]
  70015, rxn56834; Rhea 70015, 70016, 70017, 70018; not balanced as written (CPDFORMERROR)
O2 + Typhasterol + reduced [NADPH--hemoprotein reductase] <=> H2O + H+ + 7-oxatyphasterol + oxidized [NADPH--hemoprotein reductase]
  70019, rxn56835; Rhea 70019, 70020, 70021, 70022; not balanced as written (CPDFORMERROR)
S-Adenosyl-L-methionine + N(6)-L-threonylcarbamoyladenosine(37) in tRNA <=> S-Adenosyl-homocysteine + H+ + N(6)-methyl,N(6)-L-threonylcarbamoyladenosine(37) in tRNA
  70027, rxn56837; Rhea 70027, 70028, 70029, 70030; not balanced as written (CPDFORMERROR)
2 O2 + 6-Deoxocastasterone + 2 reduced [NADPH--hemoprotein reductase] <=> 3 H2O + 2 H+ + Castasterone + 2 oxidized [NADPH--hemoprotein reductase]
  70031, rxn56838; Rhea 70031, 70032, 70033, 70034; not balanced as written (CPDFORMERROR)
2 O2 + 6-Deoxotyphasterol + 2 reduced [NADPH--hemoprotein reductase] <=> 3 H2O + 2 H+ + Typhasterol + 2 oxidized [NADPH--hemoprotein reductase]
  70035, rxn56839; Rhea 70035, 70036, 70037, 70038; not balanced as written (CPDFORMERROR)
2 O2 + 3-Dehydro-6-deoxoteasterone + 2 reduced [NADPH--hemoprotein reductase] <=> 3 H2O + 2 H+ + 3-Dehydroteasterone + 2 oxidized [NADPH--hemoprotein reductase]
  70039, rxn56840; Rhea 70039, 70040, 70041, 70042; not balanced as written (CPDFORMERROR)
2 O2 + 6-Deoxoteasterone + 2 reduced [NADPH--hemoprotein reductase] <=> 3 H2O + 2 H+ + Teasterone + 2 oxidized [NADPH--hemoprotein reductase]
  70043, rxn56841; Rhea 70043, 70044, 70045, 70046; not balanced as written (CPDFORMERROR)
2-Oxoadipate + L-Kynurenine => H2O + L-2-Aminoadipate + Kynurenate
  70047, rxn56842; Rhea 70047, 70048, 70049, 70050
2-Oxoadipate + L-Kynurenine <=> L-2-Aminoadipate + 4-(2-Aminophenyl)-2,4-dioxobutanoate
  70051, rxn56843; Rhea 70051, 70052, 70053, 70054
2 H+ + Donor-H2 + cremeomycin <=> N2 + Sulfur-Acceptors + 2-hydroxy-4-methoxybenzoate
  70055, rxn56844; Rhea 70055, 70056, 70057, 70058; not balanced as written (CI:-2)
O2 + a C27-steroid + reduced [NADPH--hemoprotein reductase] <=> H2O + H+ + a (22S)-22-hydroxy C27-steroid + oxidized [NADPH--hemoprotein reductase]
  70059, rxn56845; Rhea 70059, 70060, 70061, 70062; not balanced as written (CPDFORMERROR)
O2 + a C28-steroid + reduced [NADPH--hemoprotein reductase] <=> H2O + H+ + a (22S)-22-hydroxy C28-steroid + oxidized [NADPH--hemoprotein reductase]
  70063, rxn56846; Rhea 70063, 70064, 70065, 70066; not balanced as written (CPDFORMERROR)
O2 + a C29-steroid + reduced [NADPH--hemoprotein reductase] <=> H2O + H+ + a (22S)-22-hydroxy C29-steroid + oxidized [NADPH--hemoprotein reductase]
  70067, rxn56847; Rhea 70067, 70068, 70069, 70070; not balanced as written (CPDFORMERROR)
O2 + Sitosterol + reduced [NADPH--hemoprotein reductase] <=> H2O + H+ + (22alpha)-hydroxy-sitosterol + oxidized [NADPH--hemoprotein reductase]
  70071, rxn56848; Rhea 70071, 70072, 70073, 70074; not balanced as written (CPDFORMERROR)
2 S-Adenosyl-L-methionine + Acetyl-CoA + 3 H+ + 3 Malonyl-CoA + Donor-H2 <=> H2O + 4 CoA + 3 CO2 + 2 S-Adenosyl-homocysteine + Sulfur-Acceptors + clavatol
  70075, rxn56849; Rhea 70075, 70076, 70077, 70078; not balanced as written (CI:-2)
O2 + 2-Oxoglutarate + clavatol => CO2 + Succinate + hydroxyclavatol
  70079, rxn56850; Rhea 70079, 70080, 70081, 70082
hydroxyclavatol => H2O + o-quinone methide
  70083, rxn56851; Rhea 70083, 70084, 70085, 70086
hydroxyclavatol methyl ether => Methanol + o-quinone methide
  70087, rxn56852; Rhea 70087, 70088, 70089, 70090
hydroxyclavatol ethyl ether => Ethanol + o-quinone methide
  70091, rxn56853; Rhea 70091, 70092, 70093, 70094
o-quinone methide + (R)-5-methyl-tetronate => peniphenone D
  70095, rxn56854; Rhea 70095, 70096, 70097, 70098
H+ + o-quinone methide + peniphenone D => penilactone A
  70099, rxn56855; Rhea 70099, 70100, 70101, 70102
H+ + o-quinone methide + penilactone D => penilactone B
  70103, rxn56856; Rhea 70103, 70104, 70105, 70106
o-quinone methide + (S)-5-carboxymethyl-tetronate <=> penilactone D
  70107, rxn56857; Rhea 70107, 70108, 70109, 70110
2 O2 + 6-deoxo-28-norteasterone + 2 reduced [NADPH--hemoprotein reductase] <=> 3 H2O + 2 H+ + 28-norteasterone + 2 oxidized [NADPH--hemoprotein reductase]
  70111, rxn56858; Rhea 70111, 70112, 70113, 70114; not balanced as written (CPDFORMERROR)
O2 + 6-deoxo-28-norteasterone + reduced [NADPH--hemoprotein reductase] <=> H2O + H+ + 6alpha-hydroxy-28-norteasterone + oxidized [NADPH--hemoprotein reductase]
  70115, rxn56859; Rhea 70115, 70116, 70117, 70118; not balanced as written (CPDFORMERROR)
O2 + 6alpha-hydroxy-28-norteasterone + reduced [NADPH--hemoprotein reductase] <=> 2 H2O + H+ + 28-norteasterone + oxidized [NADPH--hemoprotein reductase]
  70119, rxn56860; Rhea 70119, 70120, 70121, 70122; not balanced as written (CPDFORMERROR)
2 O2 + 3-dehydro-6-deoxo-28-norteasterone + 2 reduced [NADPH--hemoprotein reductase] <=> 3 H2O + 2 H+ + 6-dehydro-28-norteasterone + 2 oxidized [NADPH--hemoprotein reductase]
  70123, rxn56861; Rhea 70123, 70124, 70125, 70126; not balanced as written (CPDFORMERROR)
O2 + 3-dehydro-6-deoxo-28-norteasterone + reduced [NADPH--hemoprotein reductase] <=> H2O + H+ + 3-dehydro-6alpha-hydroxy-28-norteasterone + oxidized [NADPH--hemoprotein reductase]
  70127, rxn56862; Rhea 70127, 70128, 70129, 70130; not balanced as written (CPDFORMERROR)
O2 + 3-dehydro-6alpha-hydroxy-28-norteasterone + reduced [NADPH--hemoprotein reductase] <=> 2 H2O + H+ + 6-dehydro-28-norteasterone + oxidized [NADPH--hemoprotein reductase]
  70131, rxn56863; Rhea 70131, 70132, 70133, 70134; not balanced as written (CPDFORMERROR)
2 O2 + 6-deoxo-28-nortyphasterol + 2 reduced [NADPH--hemoprotein reductase] <=> 3 H2O + 2 H+ + 28-nortyphasterol + 2 oxidized [NADPH--hemoprotein reductase]
  70135, rxn56864; Rhea 70135, 70136, 70137, 70138; not balanced as written (CPDFORMERROR)
O2 + 6-deoxo-28-nortyphasterol + reduced [NADPH--hemoprotein reductase] <=> H2O + H+ + 6alpha-hydroxy-28-nortyphasterol + oxidized [NADPH--hemoprotein reductase]
  70139, rxn56865; Rhea 70139, 70140, 70141, 70142; not balanced as written (CPDFORMERROR)
O2 + 6alpha-hydroxy-28-nortyphasterol + reduced [NADPH--hemoprotein reductase] <=> 2 H2O + H+ + 28-nortyphasterol + oxidized [NADPH--hemoprotein reductase]
  70143, rxn56866; Rhea 70143, 70144, 70145, 70146; not balanced as written (CPDFORMERROR)
2 O2 + 6-deoxo-28-norcastasterone + 2 reduced [NADPH--hemoprotein reductase] <=> 3 H2O + 2 H+ + 28-norcastasterone + 2 oxidized [NADPH--hemoprotein reductase]
  70147, rxn56867; Rhea 70147, 70148, 70149, 70150; not balanced as written (CPDFORMERROR)
O2 + 6-deoxo-28-norcastasterone + reduced [NADPH--hemoprotein reductase] <=> H2O + H+ + 6alpha-hydroxy-28-norcastasterone + oxidized [NADPH--hemoprotein reductase]
  70151, rxn56868; Rhea 70151, 70152, 70153, 70154; not balanced as written (CPDFORMERROR)
O2 + 6alpha-hydroxy-28-norcastasterone + reduced [NADPH--hemoprotein reductase] <=> 2 H2O + H+ + 28-norcastasterone + oxidized [NADPH--hemoprotein reductase]
  70155, rxn56869; Rhea 70155, 70156, 70157, 70158; not balanced as written (CPDFORMERROR)
2 Maltotetraose <=> Amylotriose + alpha-isomaltosyl-(1->4)-D-maltotriose
  70179, rxn56873; dG'0 -1.5 +/- 0.2 kcal/mol (eQuilibrator); MetaCyc RXN-22634; Rhea 70179, 70180, 70181, 70182
2 alpha-isomaltosyl-(1->4)-D-maltotriose <=> Amylotriose + alpha-isomaltosyl-(1->3)-alpha-isomaltosyl-(1->4)-D-maltotriose
  70183, rxn56874; dG'0 0.0 +/- 0.0 kcal/mol (eQuilibrator); MetaCyc RXN-22635; Rhea 70183, 70184, 70185, 70186
alpha-isomaltosyl-(1->3)-alpha-isomaltosyl-(1->4)-D-maltotriose => Amylotriose + cyclobis-(1->3)-alpha-isomaltosyl
  70187, rxn56875; MetaCyc RXN-22636; Rhea 70187, 70188, 70189, 70190
DHI => dopaminechrome
  70199, rxn56876; Rhea 70199, 70200, 70201, 70202
N-methyldopaminechrome => 5,6-dihydroxyindole-N-methyl
  70203, rxn56877; Rhea 70203, 70204, 70205, 70206
2-Oxoglutarate + GDP-D-glycero-alpha-D-manno-heptose <=> (S)-2-Hydroxyglutarate + GDP-D-glycero-4-keto-alpha-D-lyxo-heptose
  70211, rxn56879; Rhea 70211, 70212, 70213, 70214
NADPH + H+ + Cortisol <=> NADP + 20beta-dihydrocortisol
  70215, rxn56880; dG'0 -6.4 +/- 0.3 kcal/mol (eQuilibrator); Rhea 70215, 70216, 70217, 70218
NADPH + H+ + Corticosterone <=> NADP + 20beta-dihydrocorticosterone
  70219, rxn56881; dG'0 -6.4 +/- 0.3 kcal/mol (eQuilibrator); Rhea 70219, 70220, 70221, 70222
2-Oxoglutarate + (S)-2-Aminobutanoate <=> L-Glutamate + 2-Oxobutyrate
  70223, rxn56882; MetaCyc RXN-20408; Rhea 70223, 70224, 70225, 70226
Cholesterol + Cerebroside <=> cholesteryl 3-beta-D-galactoside + an N-acylsphing-4-enine
  70235, rxn56883; Rhea 70235, 70236, 70237, 70238
Cholesterol + a beta-D-xylosyl-(1<->1')-N-acylsphing-4-enine <=> cholesteryl 3-beta-D-xyloside + an N-acylsphing-4-enine
  70239, rxn56884; Rhea 70239, 70240, 70241, 70242
UDP-xylose + an N-acylsphing-4-enine <=> UDP + H+ + a beta-D-xylosyl-(1<->1')-N-acylsphing-4-enine
  70243, rxn56885; Rhea 70243, 70244, 70245, 70246
UDP-xylose + N-(9Z-octadecenoyl)-sphing-4-enine <=> UDP + H+ + beta-D-xylosyl-(1<->1')-N-(9Z-octadecenoyl)-sphing-4-enine
  70247, rxn56886; dG'0 -2.5 +/- 0.7 kcal/mol (eQuilibrator); Rhea 70247, 70248, 70249, 70250
Cholesterol + beta-D-xylosyl-(1<->1')-N-(9Z-octadecenoyl)-sphing-4-enine <=> cholesteryl 3-beta-D-xyloside + N-(9Z-octadecenoyl)-sphing-4-enine
  70251, rxn56887; dG'0 0.2 +/- 0.3 kcal/mol (eQuilibrator); Rhea 70251, 70252, 70253, 70254
Cholesterol + 1-(beta-D-galactosyl)-N-dodecanoylsphing-4-enine <=> cholesteryl 3-beta-D-galactoside + N-dodecanoylsphing-4-enine
  70255, rxn56888; dG'0 0.2 +/- 0.3 kcal/mol (eQuilibrator); Rhea 70255, 70256, 70257, 70258
Inositol 1,3,4-trisphosphate + Inositol 1,3,4,5,6-pentakisphosphate <=> Inositol 1,3,4,6-tetrakisphosphate + Inositol 3,4,5,6-tetrakisphosphate
  70263, rxn56889; dG'0 1.6 +/- 0.0 kcal/mol (eQuilibrator); Rhea 70263, 70264, 70265, 70266
Inositol 1,3,4-trisphosphate + Inositol 1,3,4,5,6-pentakisphosphate <=> Inositol 1,3,4,5-tetrakisphosphate + Inositol 3,4,5,6-tetrakisphosphate
  70271, rxn56890; dG'0 1.6 +/- 0.0 kcal/mol (eQuilibrator); Rhea 70271, 70272, 70273, 70274
H2O + Quinolin-4-ol => 3-(2-aminophenyl)-3-oxopropanal
  70291, rxn56891; Rhea 70291, 70292, 70293, 70294
H2O + L-dehydroascorbate <=> H+ + 2,3-Dioxo-L-gulonate
  70299, rxn56892; Rhea 70299, 70300, 70301, 70302
Cholesterol + beta-D-glucosyl-N-octanoylsphing-4E-enine <=> Cholesteryl-beta-D-glucoside + N-octanoylsphing-4-enine
  70303, rxn56893; dG'0 0.2 +/- 0.3 kcal/mol (eQuilibrator); Rhea 70303, 70304, 70305, 70306
Cholesterol + beta-D-glucosyl-N-dodecanoylsphing-4-enine <=> Cholesteryl-beta-D-glucoside + N-dodecanoylsphing-4-enine
  70307, rxn56894; dG'0 0.2 +/- 0.3 kcal/mol (eQuilibrator); Rhea 70307, 70308, 70309, 70310
Cholesterol + beta-D-glucosyl-(1<->1)-N-octadecanoylsphing-4-enine <=> Cholesteryl-beta-D-glucoside + N-octadecanoylsphing-4-enine
  70311, rxn56895; dG'0 0.2 +/- 0.3 kcal/mol (eQuilibrator); Rhea 70311, 70312, 70313, 70314
Cholesterol + beta-D-glucosyl-(1<->1')-N-(15Z-tetracosenoyl)-sphing-4-enine <=> Cholesteryl-beta-D-glucoside + N-(15Z-tetracosenoyl)-sphing-4-enine
  70315, rxn56896; dG'0 0.2 +/- 0.3 kcal/mol (eQuilibrator); Rhea 70315, 70316, 70317, 70318
H2O + 3-hydroxyphenylacetyl-CoA => CoA + H+ + 3-Hydroxyphenylacetate
  70331, rxn56897; dG'0 -6.9 +/- 0.4 kcal/mol (eQuilibrator); Rhea 70331, 70332, 70333, 70334
H2O + alpha-D-Gal-(1->6)-beta-D-Man-(1->4)-beta-D-Man-(1->4)-D-Man <=> Galactose + beta-D-Man-(1->4)-beta-D-Man-(1->4)-D-Man
  70339, rxn56898; dG'0 -0.1 +/- 0.6 kcal/mol (eQuilibrator); Rhea 70339, 70340, 70341, 70342
NADP + L-Tyrosine + Cl- <=> NADPH + 3-chloro-L-tyrosine
  70343, rxn56899; Rhea 70343, 70344, 70345, 70346
NADP + L-Tyrosine + HBr <=> NADPH + 3-bromo-L-tyrosine
  70347, rxn56900; Rhea 70347, 70348, 70349, 70350
H2O + beta-D-Man-(1->4)-[alpha-D-Gal-(1->6)]-beta-D-Man-(1->4)-beta-D-Man-(1->4)-D-Man <=> Galactose + beta-D-Man-(1->4)-beta-D-Man-(1->4)-beta-D-Man-(1->4)-D-Man
  70351, rxn56901; dG'0 -0.1 +/- 0.6 kcal/mol (eQuilibrator); Rhea 70351, 70352, 70353, 70354
H+ + 1-carboxybiuret => CO2 + Biuret
  70355, rxn56902; MetaCyc RXN-20066; Rhea 70355, 70356, 70357, 70358
3-Dehydrosphinganine + C26-CoA <=> CoA + H+ + N-acyl-3-oxosphinganine
  70359, rxn56903; Rhea 70359, 70360, 70361, 70362
H2O + Cyanuric acid => H+ + 1-carboxybiuret
  70363, rxn56904; MetaCyc RXN-20062; Rhea 70363, 70364, 70365, 70366
Octanoyl-CoA + 3-Dehydrosphinganine <=> CoA + H+ + N-octanoyl-3-oxosphinganine
  70367, rxn56905; dG'0 -6.5 +/- 0.5 kcal/mol (eQuilibrator); Rhea 70367, 70368, 70369, 70370
3-Dehydrosphinganine + Decanoyl-CoA <=> CoA + H+ + N-decanoyl-3-oxosphinganine
  70371, rxn56906; dG'0 -5.2 +/- 0.6 kcal/mol (eQuilibrator); Rhea 70371, 70372, 70373, 70374
Lauroyl-CoA + 3-Dehydrosphinganine <=> CoA + H+ + N-dodecanoyl-3-oxosphinganine
  70375, rxn56907; dG'0 -5.2 +/- 0.6 kcal/mol (eQuilibrator); Rhea 70375, 70376, 70377, 70378
Myristoyl-CoA + 3-Dehydrosphinganine <=> CoA + H+ + N-tetradecanoyl-3-oxosphinganine
  70379, rxn56908; dG'0 -5.2 +/- 0.6 kcal/mol (eQuilibrator); Rhea 70379, 70380, 70381, 70382
Palmitoyl-CoA + 3-Dehydrosphinganine <=> CoA + H+ + N-hexadecanoyl-3-oxosphinganine
  70383, rxn56909; dG'0 -4.6 +/- 0.7 kcal/mol (eQuilibrator); Rhea 70383, 70384, 70385, 70386
strcoa + 3-Dehydrosphinganine <=> CoA + H+ + N-octadecanoyl-3-oxosphinganine
  70387, rxn56910; dG'0 -5.2 +/- 0.6 kcal/mol (eQuilibrator); Rhea 70387, 70388, 70389, 70390
Icosanoyl-CoA + 3-Dehydrosphinganine <=> CoA + H+ + N-eicosanoyl-3-oxosphinganine
  70391, rxn56911; dG'0 -5.2 +/- 0.6 kcal/mol (eQuilibrator); Rhea 70391, 70392, 70393, 70394
3-Dehydrosphinganine + Behenoyl-CoA <=> CoA + H+ + N-docosanoyl-3-ketodihydrosphingosine
  70395, rxn56912; dG'0 -5.2 +/- 0.6 kcal/mol (eQuilibrator); Rhea 70395, 70396, 70397, 70398
3-Dehydrosphinganine + Lignoceroyl-CoA <=> CoA + H+ + N-tetracosanoyl-3-oxosphinganine
  70399, rxn56913; dG'0 -5.2 +/- 0.6 kcal/mol (eQuilibrator); Rhea 70399, 70400, 70401, 70402
3-Dehydrosphinganine + 16:1-delta9-CoA <=> CoA + H+ + N-(9Z-hexadecenoyl)-3-oxosphinganine
  70403, rxn56914; dG'0 -5.2 +/- 0.6 kcal/mol (eQuilibrator); Rhea 70403, 70404, 70405, 70406
H2O + O2 + (E,E,E)-geranylgeranyl cysteine => H2O2 + L-Cysteine + (2E,6E,10E)-geranylgeranial
  70407, rxn56915; MetaCyc RXN-22920; Rhea 70407, 70408, 70409, 70410
H2O + 4-Hydroxyphenylacetyl-CoA => CoA + H+ + 4-Hydroxyphenylacetate
  70411, rxn56916; dG'0 -6.9 +/- 0.4 kcal/mol (eQuilibrator); Rhea 70411, 70412, 70413, 70414
H2O + 3,5-Dihydroxyphenylacetyl-CoA => CoA + H+ + (3,5-dihydroxyphenyl)acetate
  70415, rxn56917; dG'0 -6.9 +/- 0.4 kcal/mol (eQuilibrator); Rhea 70415, 70416, 70417, 70418
H2O + an acyl-CoA <=> CoA + a carboxylate
  70423, rxn56918; Rhea 70423, 70424, 70425, 70426
O2 + 2-Oxoglutarate + an N(3)-methyl-2'-deoxycytidine in single-stranded DNA <=> CO2 + Succinate + Formaldehyde + H+ + a 2'-deoxycytidine in single-stranded DNA
  70435, rxn56919; Rhea 70435, 70436, 70437, 70438; not balanced as written (CPDFORMERROR)
O2 + 2-Oxoglutarate + an N(3)-methyl-2'-deoxycytidine in double-stranded DNA <=> CO2 + Succinate + Formaldehyde + H+ + a 2'-deoxycytidine in double-stranded DNA
  70439, rxn56920; Rhea 70439, 70440, 70441, 70442; not balanced as written (CPDFORMERROR)
O2 + 2-Oxoglutarate + an N(1)-methyl-2'-deoxyadenosine in double-stranded DNA <=> CO2 + Succinate + Formaldehyde + H+ + a 2'-deoxyadenosine in double-stranded DNA
  70443, rxn56921; Rhea 70443, 70444, 70445, 70446; not balanced as written (CPDFORMERROR)
O2 + 2-Oxoglutarate + an N(1)-methyl-2'-deoxyadenosine in single-stranded DNA <=> CO2 + Succinate + Formaldehyde + H+ + a 2'-deoxyadenosine in single-stranded DNA
  70447, rxn56922; Rhea 70447, 70448, 70449, 70450; not balanced as written (CPDFORMERROR)
O2 + 2-Oxoglutarate + an N(1)-ethyl-2'-deoxyadenosine in single-stranded DNA <=> CO2 + Succinate + H+ + Acetaldehyde + a 2'-deoxyadenosine in single-stranded DNA
  70451, rxn56923; Rhea 70451, 70452, 70453, 70454; not balanced as written (CPDFORMERROR)
H2O + O2 + 2-Oxoglutarate + a 1,N(6)-etheno-2'-deoxyadenosine in single-stranded DNA <=> CO2 + Succinate + Glyoxal + a 2'-deoxyadenosine in single-stranded DNA
  70459, rxn56924; Rhea 70459, 70460, 70461, 70462; not balanced as written (CPDFORMERROR)
H2O + O2 + 2-Oxoglutarate + a 1,N(6)-etheno-2'-deoxyadenosine in double-stranded DNA <=> CO2 + Succinate + Glyoxal + a 2'-deoxyadenosine in double-stranded DNA
  70463, rxn56925; Rhea 70463, 70464, 70465, 70466; not balanced as written (CPDFORMERROR)
H2O + O2 + 2-Oxoglutarate + a 3,N(4)-etheno-2'-deoxycytidine in double-stranded DNA <=> CO2 + Succinate + Glyoxal + a 2'-deoxycytidine in double-stranded DNA
  70467, rxn56926; Rhea 70467, 70468, 70469, 70470; not balanced as written (CPDFORMERROR)
H2O + O2 + 2-Oxoglutarate + a 3,N(4)-etheno-2'-deoxycytidine in single-stranded DNA <=> CO2 + Succinate + Glyoxal + a 2'-deoxycytidine in single-stranded DNA
  70471, rxn56927; Rhea 70471, 70472, 70473, 70474; not balanced as written (CPDFORMERROR)
2 S-Adenosyl-L-methionine + Sphingoid <=> 2 S-Adenosyl-homocysteine + 2 H+ + N,N-Dimethylsphing-4-enine
  70475, rxn56928; Rhea 70475, 70476, 70477, 70478
H2O + NAD + N(6)-biotinyl-L-lysyl-[protein] <=> Nicotinamide + 2''-O-biotinyl-ADP-D-ribose + L-lysyl-[protein]
  70479, rxn56929; Rhea 70479, 70480, 70481, 70482; not balanced as written (CPDFORMERROR)
H2O + O2 + 2-Oxoglutarate + a 1,N(2)-etheno-2'-deoxyguanosine in single-stranded DNA <=> CO2 + Succinate + Glyoxal + a 2'-deoxyguanosine in single-stranded DNA
  70483, rxn56930; Rhea 70483, 70484, 70485, 70486; not balanced as written (CPDFORMERROR)
H2O + O2 + 2-Oxoglutarate + a 1,N(2)-etheno-2'-deoxyguanosine in double-stranded DNA <=> CO2 + Succinate + Glyoxal + a 2'-deoxyguanosine in double-stranded DNA
  70487, rxn56931; Rhea 70487, 70488, 70489, 70490; not balanced as written (CPDFORMERROR)
GDP-beta-L-fucose + L-threonyl-[protein] <=> GDP + H+ + 3-O-(alpha-L-fucosyl)-L-threonyl-[protein]
  70491, rxn56932; Rhea 70491, 70492, 70493, 70494; not balanced as written (CPDFORMERROR)
H2O + Isopentenyldiphosphate => Phosphate + H+ + Isopentenyl phosphate
  70503, rxn56935; dG'0 -6.7 +/- 1.5 kcal/mol (dGPredictor); MetaCyc RXN-22772; Rhea 70503, 70504, 70505, 70506
H2O + DMAPP => Phosphate + H+ + DMAP
  70507, rxn56936; dG'0 -6.7 +/- 1.5 kcal/mol (dGPredictor); MetaCyc RXN0-7309; Rhea 70507, 70508, 70509, 70510
UDP-N-acetylglucosamine + 3-O-(alpha-L-fucosyl)-L-seryl-[EGF-like domain protein] <=> UDP + H+ + 3-O-(N-acetyl-beta-D-glucosaminyl-(1->3)-alpha-L-fucosyl)-L-seryl-[EGF-like domain protein]
  70511, rxn56937; Rhea 70511, 70512, 70513, 70514; not balanced as written (CPDFORMERROR)
UDP-D-galactopyranose + 3-O-(N-acetyl-beta-D-glucosaminyl-(1->3)-alpha-L-fucosyl)-L-seryl-[EGF-like domain protein] <=> UDP + H+ + 3-O-(beta-D-Gal-(1->4)-beta-D-GlcNAc-(1->3)-alpha-L-Fuc)-L-seryl-[EGF-like domain protein]
  70515, rxn56938; Rhea 70515, 70516, 70517, 70518; not balanced as written (CPDFORMERROR)
S-Adenosyl-L-methionine + Octopamine <=> S-Adenosyl-homocysteine + H+ + (-)-Sympatol
  70519, rxn56939; Rhea 70519, 70520, 70521, 70522
NADH + H+ + N-acyl-3-oxosphinganine <=> NAD + an N-acylsphinganine
  70527, rxn56940; Rhea 70527, 70528, 70529, 70530
UDP-N-acetylglucosamine + 3-O-(alpha-L-fucosyl)-L-threonyl-[EGF-like domain protein] <=> UDP + H+ + 3-O-(N-acetyl-beta-D-glucosaminyl-(1->3)-alpha-L-fucosyl)-L-threonyl-[EGF-like domain protein]
  70531, rxn56941; Rhea 70531, 70532, 70533, 70534; not balanced as written (CPDFORMERROR)
GDP-beta-L-fucose + L-seryl-[EGF-like domain protein] <=> GDP + H+ + 3-O-(alpha-L-fucosyl)-L-seryl-[EGF-like domain protein]
  70535, rxn56942; Rhea 70535, 70536, 70537, 70538; not balanced as written (CPDFORMERROR)
GDP-beta-L-fucose + L-threonyl-[EGF-like domain protein] <=> GDP + H+ + 3-O-(alpha-L-fucosyl)-L-threonyl-[EGF-like domain protein]
  70539, rxn56943; Rhea 70539, 70540, 70541, 70542; not balanced as written (CPDFORMERROR)
UDP-glucose + 3-O-(alpha-L-fucosyl)-L-seryl-[protein] <=> UDP + H+ + 3-O-(beta-D-glucosyl-(1->3)-alpha-L-fucosyl)-L-seryl-[protein]
  70543, rxn56944; Rhea 70543, 70544, 70545, 70546; not balanced as written (CPDFORMERROR)
UDP-glucose + 3-O-(alpha-L-fucosyl)-L-threonyl-[protein] <=> UDP + H+ + 3-O-(beta-D-glucosyl-(1->3)-alpha-L-fucosyl)-L-threonyl-[protein]
  70547, rxn56945; Rhea 70547, 70548, 70549, 70550; not balanced as written (CPDFORMERROR)
UDP-D-galactopyranose + 3-O-(N-acetyl-beta-D-glucosaminyl-(1->3)-alpha-L-fucosyl)-L-threonyl-[EGF-like domain protein] <=> UDP + H+ + 3-O-(beta-D-Gal-(1->4)-beta-D-GlcNAc-(1->3)-alpha-L-Fuc)-L-threonyl-[EGF-like domain protein]
  70551, rxn56946; Rhea 70551, 70552, 70553, 70554; not balanced as written (CPDFORMERROR)
H2O + NAD + N(6)-hexadecanoyl-L-lysyl-[protein] <=> Nicotinamide + 2''-O-hexadecanoyl-ADP-D-ribose + L-lysyl-[protein]
  70563, rxn56947; Rhea 70563, 70564, 70565, 70566; not balanced as written (CPDFORMERROR)
H2O + NAD + N(6)-tetradecanoyl-L-lysyl-[protein] <=> Nicotinamide + 2''-O-tetradecanoyl-ADP-D-ribose + L-lysyl-[protein]
  70567, rxn56948; Rhea 70567, 70568, 70569, 70570; not balanced as written (CPDFORMERROR)
H2O + uridine 3'5'-cyclic monophosphate => H+ + UMP
  70575, rxn56950; Rhea 70575, 70576, 70577, 70578
strcoa + 2-(9Z-octadecenoyl)-sn-glycero-3-phosphoethanolamine <=> CoA + 1-18:0-2-18:1-phosphatidylethanolamine
  70579, rxn56951; dG'0 -1.3 +/- 0.6 kcal/mol (eQuilibrator); Rhea 70579, 70580, 70581, 70582
strcoa + L-1-Lysophosphatidylethanolamine <=> CoA + 1-octadecanoyl-2-acyl-sn-glycero-3-phosphoethanolamine
  70583, rxn56952; Rhea 70583, 70584, 70585, 70586
H2O + N-acetyl-alpha-D-glucosaminyl-[heparan sulfate](n) <=> Acetate + alpha-D-glucosaminyl-[heparan sulfate](n)
  70587, rxn56953; Rhea 70587, 70588, 70589, 70590; not balanced as written (CPDFORMERROR)
Palmitoyl-CoA + 2-(9Z-octadecenoyl)-sn-glycero-3-phosphoethanolamine <=> CoA + 1-Hexadecanoyl-2-(9Z-octadecenoyl)-sn-glycero-3-phosphoethanolamine
  70591, rxn56954; dG'0 -0.7 +/- 0.6 kcal/mol (eQuilibrator); Rhea 70591, 70592, 70593, 70594
Palmitoyl-CoA + L-1-Lysophosphatidylethanolamine <=> CoA + 1-hexadecanoyl-2-acyl-sn-glycero-3-phosphoethanolamine
  70595, rxn56955; Rhea 70595, 70596, 70597, 70598
L-1-Lysophosphatidylethanolamine + C26-CoA <=> CoA + a 1,2-diacyl-sn-glycero-3-phosphoethanolamine
  70599, rxn56956; Rhea 70599, 70600, 70601, 70602
3-phosphoadenylylsulfate + p-Ethylphenol <=> Adenosine 3-5-bisphosphate + H+ + 4-ethylphenyl sulfate
  70607, rxn56957; Rhea 70607, 70608, 70609, 70610
Myristoyl-ACP + L-lysyl-[protein] <=> H+ + ACP + N(6)-tetradecanoyl-L-lysyl-[protein]
  70611, rxn56958; Rhea 70611, 70612, 70613, 70614; not balanced as written (CPDFORMERROR)
hexadecanoyl-acp + L-lysyl-[protein] <=> H+ + ACP + N(6)-hexadecanoyl-L-lysyl-[protein]
  70615, rxn56959; Rhea 70615, 70616, 70617, 70618; not balanced as written (CPDFORMERROR)
S-Adenosyl-L-methionine + 1,2-(9Z-octadecenoyl)-sn-glycero-3-phosphoethanolamine <=> S-Adenosyl-homocysteine + H+ + 1,2-di-(9Z-octadecenoyl)-sn-glycero-3-phospho-N-methylethanolamine
  70619, rxn56960; Rhea 70619, 70620, 70621, 70622
S-Adenosyl-homocysteine + H+ + 1,2-(9Z-octadecenoyl)-sn-glycero-3-phosphocholine => S-Adenosyl-L-methionine + 1,2-di-(9Z-octadecenoyl)-sn-glycero-3-phospho-N,N-dimethylethanolamine
  70623, rxn56961; Rhea 70623, 70624, 70625, 70626
H2O + NAD + N(6)-dodecanoyl-L-lysyl-[protein] <=> Nicotinamide + 2''-O-dodecanoyl-ADP-D-ribose + L-lysyl-[protein]
  70627, rxn56962; Rhea 70627, 70628, 70629, 70630; not balanced as written (CPDFORMERROR)
H2O + NAD + N(6)-decanoyl-L-lysyl-[protein] <=> Nicotinamide + 2''-O-decanoyl-ADP-D-ribose + L-lysyl-[protein]
  70631, rxn56963; Rhea 70631, 70632, 70633, 70634; not balanced as written (CPDFORMERROR)
H2O + NAD + N(6)-octanoyl-L-lysyl-[protein] <=> Nicotinamide + 2''-O-octanoyl-ADP-D-ribose + L-lysyl-[protein]
  70635, rxn56964; Rhea 70635, 70636, 70637, 70638; not balanced as written (CPDFORMERROR)
H2O + NAD + N(6)-hexanoyl-L-lysyl-[protein] <=> Nicotinamide + 2''-O-hexanoyl-ADP-D-ribose + L-lysyl-[protein]
  70639, rxn56965; Rhea 70639, 70640, 70641, 70642; not balanced as written (CPDFORMERROR)
(9Z)-hexadecenoyl-[ACP] + L-lysyl-[protein] <=> H+ + ACP + N(6)-[(9Z)-hexadecenoyl]-L-lysyl-[protein]
  70651, rxn56967; Rhea 70651, 70652, 70653, 70654; not balanced as written (CPDFORMERROR)
Long-Chain-Acyl-ACPs + L-lysyl-[protein] <=> H+ + ACP + N(6)-(fatty acyl)-L-lysyl-[protein]
  70667, rxn56971; Rhea 70667, 70668, 70669, 70670; not balanced as written (CPDFORMERROR)
Myristoyl-CoA + N-terminal glycyl-L-lysyl-[protein] <=> CoA + H+ + N-terminal glycyl-(N(6)-tetradecanoyl)-L-lysyl-[protein]
  70671, rxn56972; Rhea 70671, 70672, 70673, 70674; not balanced as written (CPDFORMERROR)
H2O + Met-enkephalin-Arg-Phe <=> MET-enkephalin + L-arginyl-L-phenylalanine
  70675, rxn56973; dG'0 -1.3 +/- 0.5 kcal/mol (eQuilibrator); Rhea 70675, 70676, 70677, 70678
S-Adenosyl-L-methionine + L-Normetanephrine <=> S-Adenosyl-homocysteine + H+ + L-Metanephrine
  70683, rxn56974; Rhea 70683, 70684, 70685, 70686
6-sulfo-beta-D-quinovose <=> 6-sulfo-D-rhamnose
  70707, rxn56979; dG'0 0.0 +/- 0.0 kcal/mol (eQuilibrator); MetaCyc RXN-22968; Rhea 70707, 70708, 70709, 70710
S-Adenosyl-L-methionine + 1,2-(9Z,12Z-octadecadienoyl)-sn-glycero-3-phosphoethanolamine <=> S-Adenosyl-homocysteine + H+ + 1,2-di-(9Z,12Z-octadecadienoyl)-sn-glycero-3-phospho-N-methylethanolamine
  70739, rxn56983; Rhea 70739, 70740, 70741, 70742
S-Adenosyl-L-methionine + 1,2-di-(9Z,12Z-octadecadienoyl)-sn-glycero-3-phospho-N-methylethanolamine <=> S-Adenosyl-homocysteine + H+ + 1,2-di-(9Z,12Z-octadecadienoyl)-sn-glycero-3-phospho-N,N-dimethylethanolamine
  70743, rxn56984; Rhea 70743, 70744, 70745, 70746
S-Adenosyl-homocysteine + H+ + 1,2-(9Z,12Z-octadecadienoyl)-sn-glycero-3-phosphocholine => S-Adenosyl-L-methionine + 1,2-di-(9Z,12Z-octadecadienoyl)-sn-glycero-3-phospho-N,N-dimethylethanolamine
  70747, rxn56985; Rhea 70747, 70748, 70749, 70750
S-Adenosyl-L-methionine + 1,2-(9Z,12Z,15Z-octadecatrienoyl)-sn-glycero-3-phosphoethanolamine <=> S-Adenosyl-homocysteine + H+ + 1,2-di-(9Z,12Z,15Z-octadecatrienoyl)-sn-glycero-3-phospho-N-methylethanolamine
  70751, rxn56986; Rhea 70751, 70752, 70753, 70754
S-Adenosyl-L-methionine + 1,2-di-(9Z,12Z,15Z-octadecatrienoyl)-sn-glycero-3-phospho-N-methylethanolamine <=> S-Adenosyl-homocysteine + H+ + 1,2-di-(9Z,12Z,15Z-octadecatrienoyl)-sn-glycero-3-phospho-N,N-dimethylethanolamine
  70755, rxn56987; Rhea 70755, 70756, 70757, 70758
S-Adenosyl-L-methionine + 1,2-di-(9Z,12Z,15Z-octadecatrienoyl)-sn-glycero-3-phospho-N,N-dimethylethanolamine <=> S-Adenosyl-homocysteine + H+ + 1,2-(9Z,12Z,15Z-octadecatrienoyl)-sn-glycero-3-phosphocholine
  70759, rxn56988; Rhea 70759, 70760, 70761, 70762
S-Adenosyl-L-methionine + 1-hexadecanoyl-2-(4Z,7Z,10Z,13Z,16Z,19Z-docosahexaenoyl)-sn-glycero-3-phosphoethanolamine <=> S-Adenosyl-homocysteine + H+ + 1-hexadecanoyl-2-(4Z,7Z,10Z,13Z,16Z,19Z-docosahexaenoyl)-sn-glycero-3-phospho-N-methylethanolamine
  70763, rxn56989; Rhea 70763, 70764, 70765, 70766
S-Adenosyl-L-methionine + 1-hexadecanoyl-2-(4Z,7Z,10Z,13Z,16Z,19Z-docosahexaenoyl)-sn-glycero-3-phospho-N-methylethanolamine <=> S-Adenosyl-homocysteine + H+ + 1-hexadecanoyl-2-(4Z,7Z,10Z,13Z,16Z,19Z-docosahexaenoyl)-sn-glycero-3-phospho-N,N-dimethylethanolamine
  70767, rxn56990; Rhea 70767, 70768, 70769, 70770
S-Adenosyl-L-methionine + 1-hexadecanoyl-2-(4Z,7Z,10Z,13Z,16Z,19Z-docosahexaenoyl)-sn-glycero-3-phospho-N,N-dimethylethanolamine <=> S-Adenosyl-homocysteine + H+ + 1-hexadecanoyl-2-(4Z,7Z,10Z,13Z,16Z,19Z-docosahexaenoyl)-sn-glycero-3-phosphocholine
  70771, rxn56991; Rhea 70771, 70772, 70773, 70774
O2 + FMNH2 + sulfoquinovose => H2O + FMN + Sulfite + 6-dehydro-D-glucose
  70775, rxn56992; Rhea 70775, 70776, 70777, 70778
NADP + D-Glucose <=> NADPH + H+ + 6-dehydro-D-glucose
  70779, rxn56993; dG'0 7.1 +/- 0.4 kcal/mol (eQuilibrator); MetaCyc RXN-22962; Rhea 70779, 70780, 70781, 70782
Acceptor + leucrose <=> Donor-H2 + 3'-ketoleucrose
  unnamed reaction, rxn57005; MetaCyc RXN-22807; not balanced as written (CPDFORMERROR)
O2 + 2 H+ + Lanosterol + 2 Reduced-ferredoxins <=> H2O + 4,4-dimethyl-14alpha-hydroxymethyl-5alpha-cholesta-8,24-dien-3beta-ol + 2 Oxidized-ferredoxins
  unnamed reaction, rxn57006; MetaCyc RXN-20127
H2O + Deoxyinosine <=> HYXN + Thyminose
  unnamed reaction, rxn57007; dG'0 -2.0 +/- 0.6 kcal/mol (eQuilibrator); MetaCyc RXN-20657
S-Adenosyl-L-methionine + S-demethyllincomycin <=> S-Adenosyl-homocysteine + H+ + lincomycin A
  unnamed reaction, rxn57008; MetaCyc RXN-21216
S-Adenosyl-L-methionine + Campesterol <=> S-Adenosyl-homocysteine + H+ + Sitosterol
  unnamed reaction, rxn57009; MetaCyc RXN-21838
Porphyromonas gingivalis W50 O antigen + P. gingivalis capped core I-lipid A (penta-acylated) <=> H+ + Bactoprenyl diphosphate + P. gingivalis O-LPS
  O-antigen ligase, rxn57010; MetaCyc RXN-22254
O2 + N-(1-deoxy-D-fructos-1-yl)-L-valine => H2O2 + H+ + 3-methyl-2-[(E)-[(3S,4R,5R)-3,4,5,6-tetrahydroxy-2-oxohexylidene]amino]butanoate
  unnamed reaction, rxn57011; MetaCyc RXN-22788